LPS core biosynthesis in Xylella fastidiosa (strain 9a5c)

Class: Bacterial outer membrane biogenesis

Member: 3-deoxy-D-manno-octulosonic acid kinase, gene kdkA (XF_2153), UniProt Q9PBJ1, EC 2.7.1.166
  an alpha-Kdo-(2->6)-lipid IVA + ATP = a 4-O-phospho-alpha-Kdo-(2->6)-lipid IVA + ADP + H(+) [RHEA:74271]
  Location: Cell inner membrane; Peripheral membrane protein; Cytoplasmic side
  Function: Catalyzes the ATP-dependent phosphorylation of the 3-deoxy-D-manno-octulosonic acid (Kdo) residue in Kdo-lipid IV(A) at the 4-OH position.
